A biochemical reaction

[Equation]
2 Thiosulfate + 2 Ferricytochrome c <=> Tetrathionate + 2 Ferrocytochrome c

[Compounds]
  Ferricytochrome c (C00125, C42H44FeN8O8S2R4)
  Ferrocytochrome c (C00126, C42H44FeN8O8S2R4)
  Thiosulfate (C00320, HS2O3)
  Tetrathionate (C02084, H2S4O6)

[Substrate-product pairs]
  Ferricytochrome c / Ferrocytochrome c (RC00016)
  Thiosulfate / Tetrathionate (RC03109)

[Pathways]
  Sulfur metabolism (map00920)
  Metabolic pathways (map01100)
  Microbial metabolism in diverse environments (map01120)
  Sulfur cycle (map01320)

[Modules]
  Sulfur oxidation, tetrathionate intermediate (S4I) pathway, thiosulfate => sulfur + sulfate + thiosulfate (M00984)

Name of this reaction: thiosulfate:ferricytochrome-c oxidoreductase
KEGG reaction R00029

[Enzymes]
  thiosulfate dehydrogenase (EC 1.8.2.2)

[Orthologs]
  thiosulfate dehydrogenase (tsdA, K19713)

[Cross-references]
  RHEA: 20552
